L-valine biosynthesis in Staphylococcus epidermidis (strain ATCC 12228 / FDA PCI 1200)

Class: Amino-acid biosynthesis

Sub-pathway: L-valine from pyruvate
Step 2 of 4: Ketol-acid reductoisomerase (NADP(+)), gene ilvC (SE_1657), UniProt Q8CRQ6, EC 1.1.1.86
  (2R)-2,3-dihydroxy-3-methylbutanoate + NADP(+) = (2S)-2-acetolactate + NADPH + H(+) [RHEA:22068]
  (2R,3R)-2,3-dihydroxy-3-methylpentanoate + NADP(+) = (S)-2-ethyl-2-hydroxy-3-oxobutanoate + NADPH + H(+) [RHEA:13493]
  Cofactors: Mg(2+)
  Evidence for the pathway: by sequence model
Step 3 of 4: Dihydroxy-acid dehydratase, gene ilvD (SE_1654), UniProt Q8CNL6, EC 4.2.1.9
  (2R)-2,3-dihydroxy-3-methylbutanoate => 3-methyl-2-oxobutanoate + H2O [RHEA:24809]
  (2R,3R)-2,3-dihydroxy-3-methylpentanoate => (S)-3-methyl-2-oxopentanoate + H2O [RHEA:27694]
  Cofactors: [2Fe-2S] cluster, Mg(2+)
  Evidence for the pathway: by sequence model
Step 4 of 4: Probable branched-chain-amino-acid aminotransferase, gene ilvE (SE_0318), UniProt Q8CQ78, EC 2.6.1.42
  L-leucine + 2-oxoglutarate = 4-methyl-2-oxopentanoate + L-glutamate [RHEA:18321]
  L-isoleucine + 2-oxoglutarate = (S)-3-methyl-2-oxopentanoate + L-glutamate [RHEA:24801]
  L-valine + 2-oxoglutarate = 3-methyl-2-oxobutanoate + L-glutamate [RHEA:24813]
  Cofactors: pyridoxal 5'-phosphate
  Function: Acts on leucine, isoleucine and valine.
